Lansoprazole Action Pathway
Source: PathBank, through Pathway Commons. Organism: Homo sapiens.
The pairs below are inferred automatically from reactions and complexes. Any citations are for those, not for the pair itself.

Network:
- Each of water, carbon dioxide is consumed under control of CA1 [PMID 7574487, 11101628, 11172051, 11676494, 14600151].
- water is used to produce hydron; hydrogencarbonate [PMID 7011879, 7574487, 7672338, 10677517, 10938543, 11101628 and 10 more].
- carbon dioxide is used to produce hydron; hydrogencarbonate [PMID 120192, 234739, 1311094, 1554744, 2111324, 2169869 and 48 more].
- CA1 controls production of hydron; hydrogencarbonate [PMID 7574487, 11101628, 11172051, 11676494, 14600151].
- water reacts with carbon dioxide [PMID 7011879, 7574487, 7672338, 10677517, 10938543, 11101628 and 10 more].
- CLCNKA controls transport of the chemical chloride [PMID 1315307, 1321750, 1379744, 1664410, 1849271, 2155780 and 47 more].
- CLIC2 controls transport of the chemical chloride.
- Found in complexes with one another: ATP4A, ATP4B [PMID 14681455, 17255364, 19064992].

Genes (5): ATP4A, ATP4B, CA1, CLCNKA, CLIC2
Small molecules (5): carbon dioxide; chloride; hydrogencarbonate; hydron; water